Haem oxygenase 1
Class: enzyme
Family: Haem oxygenase
Genes: human HMOX1; mouse Hmox1; rat Hmox1

Ligands:
1. compound 1 [PMID: 16821802] (inhibitor, inhibition; pIC50 6.1; rat; PMID 16821802)
2. compound 1 [PMID: 16821802] (inhibitor, inhibition; pKi 5.8; human; PMID 16821802)